Ox-Demethylmenaquinone-Oxidoreductases (cpd29435) in ModelSEED biochemistry

Formed in:
- Cytochromes-B + Red-Demethylmenaquinol-Oxidoreductases <=> Cytochromes-B-Reduced + Ox-Demethylmenaquinone-Oxidoreductases (rxn27831)
Consumed in:
- FeS-Proteins-Reduced + Ox-Demethylmenaquinone-Oxidoreductases <=> FeS-Proteins + Red-Demethylmenaquinol-Oxidoreductases (rxn27830)